alpha-pinene (part 10 of 25)
Homo sapiens, Comparative Toxicogenomics Database, MeSH C005451

- [Air Pollutants results in increased abundance of [Acrolein co-treated with methacrylaldehyde co-treated with alpha-pinene co-treated with Ozone]] which results in decreased expression of HEXB mRNA (PMID 32699268)
- [Acrolein co-treated with methacrylaldehyde co-treated with alpha-pinene co-treated with Ozone] results in increased oxidation of HGS mRNA (PMID 32699268)
- [Air Pollutants results in increased abundance of [Acrolein co-treated with methacrylaldehyde co-treated with alpha-pinene co-treated with Ozone]] which results in increased oxidation of HGS mRNA (PMID 32699268)
- [Acrolein co-treated with methacrylaldehyde co-treated with alpha-pinene co-treated with Ozone] results in increased oxidation of HIBADH mRNA (PMID 32699268)
- [Air Pollutants results in increased abundance of [Acrolein co-treated with methacrylaldehyde co-treated with alpha-pinene co-treated with Ozone]] which results in increased oxidation of HIBADH mRNA (PMID 32699268)
- [Acrolein co-treated with methacrylaldehyde co-treated with alpha-pinene co-treated with Ozone] results in increased expression of HIC2 mRNA (PMID 32699268)
- [Air Pollutants results in increased abundance of [Acrolein co-treated with methacrylaldehyde co-treated with alpha-pinene co-treated with Ozone]] which results in increased expression of HIC2 mRNA (PMID 32699268)
- [Acrolein co-treated with methacrylaldehyde co-treated with alpha-pinene co-treated with Ozone] affects the expression of and affects the oxidation of HIF1A mRNA (PMID 32699268)
- [Air Pollutants results in increased abundance of [Acrolein co-treated with methacrylaldehyde co-treated with alpha-pinene co-treated with Ozone]] which affects the expression of and affects the oxidation of HIF1A mRNA (PMID 32699268)
- [Acrolein co-treated with methacrylaldehyde co-treated with alpha-pinene co-treated with Ozone] results in increased oxidation of HIKESHI mRNA (PMID 32699268)
- [Air Pollutants results in increased abundance of [Acrolein co-treated with methacrylaldehyde co-treated with alpha-pinene co-treated with Ozone]] which results in increased oxidation of HIKESHI mRNA (PMID 32699268)
- [Acrolein co-treated with methacrylaldehyde co-treated with alpha-pinene co-treated with Ozone] results in increased oxidation of HIP1R mRNA (PMID 32699268)
- [Air Pollutants results in increased abundance of [Acrolein co-treated with methacrylaldehyde co-treated with alpha-pinene co-treated with Ozone]] which results in increased oxidation of HIP1R mRNA (PMID 32699268)
- [Acrolein co-treated with methacrylaldehyde co-treated with alpha-pinene co-treated with Ozone] results in decreased expression of HIPK2 mRNA (PMID 32699268)
- [Air Pollutants results in increased abundance of [Acrolein co-treated with methacrylaldehyde co-treated with alpha-pinene co-treated with Ozone]] which results in decreased expression of HIPK2 mRNA (PMID 32699268)
- [Acrolein co-treated with methacrylaldehyde co-treated with alpha-pinene co-treated with Ozone] results in increased expression of HIVEP3 mRNA (PMID 32699268)
- [Air Pollutants results in increased abundance of [Acrolein co-treated with methacrylaldehyde co-treated with alpha-pinene co-treated with Ozone]] which results in increased expression of HIVEP3 mRNA (PMID 32699268)
- [Acrolein co-treated with methacrylaldehyde co-treated with alpha-pinene co-treated with Ozone] results in increased oxidation of HLA-C mRNA (PMID 32699268)
- [Air Pollutants results in increased abundance of [Acrolein co-treated with methacrylaldehyde co-treated with alpha-pinene co-treated with Ozone]] which results in increased oxidation of HLA-C mRNA (PMID 32699268)
- [Acrolein co-treated with methacrylaldehyde co-treated with alpha-pinene co-treated with Ozone] results in decreased expression of HMBS mRNA (PMID 32699268)
- [Air Pollutants results in increased abundance of [Acrolein co-treated with methacrylaldehyde co-treated with alpha-pinene co-treated with Ozone]] which results in decreased expression of HMBS mRNA (PMID 32699268)
- [Acrolein co-treated with methacrylaldehyde co-treated with alpha-pinene co-treated with Ozone] results in increased expression of HMGA1 mRNA (PMID 32699268)
- [Air Pollutants results in increased abundance of [Acrolein co-treated with methacrylaldehyde co-treated with alpha-pinene co-treated with Ozone]] which results in increased expression of HMGA1 mRNA (PMID 32699268)
- [Acrolein co-treated with methacrylaldehyde co-treated with alpha-pinene co-treated with Ozone] results in increased expression of HMGB3 mRNA (PMID 32699268)
- [Air Pollutants results in increased abundance of [Acrolein co-treated with methacrylaldehyde co-treated with alpha-pinene co-treated with Ozone]] which results in increased expression of HMGB3 mRNA (PMID 32699268)
- [Acrolein co-treated with methacrylaldehyde co-treated with alpha-pinene co-treated with Ozone] results in increased oxidation of HMGN1 mRNA (PMID 32699268)
- [Air Pollutants results in increased abundance of [Acrolein co-treated with methacrylaldehyde co-treated with alpha-pinene co-treated with Ozone]] which results in increased oxidation of HMGN1 mRNA (PMID 32699268)
- [Acrolein co-treated with methacrylaldehyde co-treated with alpha-pinene co-treated with Ozone] results in decreased expression of HMGXB4 mRNA (PMID 32699268)
- [Air Pollutants results in increased abundance of [Acrolein co-treated with methacrylaldehyde co-treated with alpha-pinene co-treated with Ozone]] which results in decreased expression of HMGXB4 mRNA (PMID 32699268)
- [Acrolein co-treated with methacrylaldehyde co-treated with alpha-pinene co-treated with Ozone] results in decreased expression of HMMR mRNA (PMID 32699268)
- [Air Pollutants results in increased abundance of [Acrolein co-treated with methacrylaldehyde co-treated with alpha-pinene co-treated with Ozone]] which results in decreased expression of HMMR mRNA (PMID 32699268)
- [Acrolein co-treated with methacrylaldehyde co-treated with alpha-pinene co-treated with Ozone] results in increased oxidation of HNRNPA1 mRNA (PMID 32699268)
- [Air Pollutants results in increased abundance of [Acrolein co-treated with methacrylaldehyde co-treated with alpha-pinene co-treated with Ozone]] which results in increased oxidation of HNRNPA1 mRNA (PMID 32699268)
- [Acrolein co-treated with methacrylaldehyde co-treated with alpha-pinene co-treated with Ozone] results in decreased expression of and results in increased oxidation of HNRNPAB mRNA (PMID 32699268)
- [Air Pollutants results in increased abundance of [Acrolein co-treated with methacrylaldehyde co-treated with alpha-pinene co-treated with Ozone]] which results in decreased expression of and results in increased oxidation of HNRNPAB mRNA (PMID 32699268)
- [Acrolein co-treated with methacrylaldehyde co-treated with alpha-pinene co-treated with Ozone] results in increased expression of and results in increased oxidation of HNRNPC mRNA (PMID 32699268)
- [Air Pollutants results in increased abundance of [Acrolein co-treated with methacrylaldehyde co-treated with alpha-pinene co-treated with Ozone]] which results in increased expression of and results in increased oxidation of HNRNPC mRNA (PMID 32699268)
- [Acrolein co-treated with methacrylaldehyde co-treated with alpha-pinene co-treated with Ozone] results in increased expression of HNRNPDL mRNA (PMID 32699268)
- [Air Pollutants results in increased abundance of [Acrolein co-treated with methacrylaldehyde co-treated with alpha-pinene co-treated with Ozone]] which results in increased expression of HNRNPDL mRNA (PMID 32699268)
- [Acrolein co-treated with methacrylaldehyde co-treated with alpha-pinene co-treated with Ozone] results in decreased expression of and results in increased oxidation of HNRNPH1 mRNA (PMID 32699268)
- [Air Pollutants results in increased abundance of [Acrolein co-treated with methacrylaldehyde co-treated with alpha-pinene co-treated with Ozone]] which results in decreased expression of and results in increased oxidation of HNRNPH1 mRNA (PMID 32699268)
- [Acrolein co-treated with methacrylaldehyde co-treated with alpha-pinene co-treated with Ozone] results in decreased expression of HNRNPL mRNA (PMID 32699268)
- [Air Pollutants results in increased abundance of [Acrolein co-treated with methacrylaldehyde co-treated with alpha-pinene co-treated with Ozone]] which results in decreased expression of HNRNPL mRNA (PMID 32699268)
- [Acrolein co-treated with methacrylaldehyde co-treated with alpha-pinene co-treated with Ozone] results in decreased expression of HNRNPU mRNA (PMID 32699268)
- [Air Pollutants results in increased abundance of [Acrolein co-treated with methacrylaldehyde co-treated with alpha-pinene co-treated with Ozone]] which results in decreased expression of HNRNPU mRNA (PMID 32699268)
- [Acrolein co-treated with methacrylaldehyde co-treated with alpha-pinene co-treated with Ozone] results in increased oxidation of HNRNPUL1 mRNA (PMID 32699268)
- [Air Pollutants results in increased abundance of [Acrolein co-treated with methacrylaldehyde co-treated with alpha-pinene co-treated with Ozone]] which results in increased oxidation of HNRNPUL1 mRNA (PMID 32699268)
- [Acrolein co-treated with methacrylaldehyde co-treated with alpha-pinene co-treated with Ozone] results in decreased expression of and results in increased oxidation of HPSE mRNA (PMID 32699268)
- [Air Pollutants results in increased abundance of [Acrolein co-treated with methacrylaldehyde co-treated with alpha-pinene co-treated with Ozone]] which results in decreased expression of and results in increased oxidation of HPSE mRNA (PMID 32699268)
- [Acrolein co-treated with methacrylaldehyde co-treated with alpha-pinene co-treated with Ozone] results in increased oxidation of HRAS mRNA (PMID 32699268)
- [Air Pollutants results in increased abundance of [Acrolein co-treated with methacrylaldehyde co-treated with alpha-pinene co-treated with Ozone]] which results in increased oxidation of HRAS mRNA (PMID 32699268)
- [Acrolein co-treated with methacrylaldehyde co-treated with alpha-pinene co-treated with Ozone] results in increased expression of and results in increased oxidation of HSD17B4 mRNA (PMID 32699268)
- [Air Pollutants results in increased abundance of [Acrolein co-treated with methacrylaldehyde co-treated with alpha-pinene co-treated with Ozone]] which results in increased expression of and results in increased oxidation of HSD17B4 mRNA (PMID 32699268)
- [Acrolein co-treated with methacrylaldehyde co-treated with alpha-pinene co-treated with Ozone] results in increased oxidation of HSF1 mRNA (PMID 32699268)
- [Air Pollutants results in increased abundance of [Acrolein co-treated with methacrylaldehyde co-treated with alpha-pinene co-treated with Ozone]] which results in increased oxidation of HSF1 mRNA (PMID 32699268)
- [Acrolein co-treated with methacrylaldehyde co-treated with alpha-pinene co-treated with Ozone] results in increased expression of HSP90AA1 mRNA (PMID 32699268)
- [Air Pollutants results in increased abundance of [Acrolein co-treated with methacrylaldehyde co-treated with alpha-pinene co-treated with Ozone]] which results in increased expression of HSP90AA1 mRNA (PMID 32699268)
- [Acrolein co-treated with methacrylaldehyde co-treated with alpha-pinene co-treated with Ozone] results in increased expression of HSPA1B mRNA (PMID 32699268)
- [Air Pollutants results in increased abundance of [Acrolein co-treated with methacrylaldehyde co-treated with alpha-pinene co-treated with Ozone]] which results in increased expression of HSPA1B mRNA (PMID 32699268)
- [Acrolein co-treated with methacrylaldehyde co-treated with alpha-pinene co-treated with Ozone] results in increased expression of HSPA8 mRNA (PMID 32699268)
- [Air Pollutants results in increased abundance of [Acrolein co-treated with methacrylaldehyde co-treated with alpha-pinene co-treated with Ozone]] which results in increased expression of HSPA8 mRNA (PMID 32699268)
- [Acrolein co-treated with methacrylaldehyde co-treated with alpha-pinene co-treated with Ozone] results in increased expression of HSPA9 mRNA (PMID 32699268)
- [Air Pollutants results in increased abundance of [Acrolein co-treated with methacrylaldehyde co-treated with alpha-pinene co-treated with Ozone]] which results in increased expression of HSPA9 mRNA (PMID 32699268)
- [Acrolein co-treated with methacrylaldehyde co-treated with alpha-pinene co-treated with Ozone] results in increased oxidation of HSPBP1 mRNA (PMID 32699268)
- [Air Pollutants results in increased abundance of [Acrolein co-treated with methacrylaldehyde co-treated with alpha-pinene co-treated with Ozone]] which results in increased oxidation of HSPBP1 mRNA (PMID 32699268)
- [Acrolein co-treated with methacrylaldehyde co-treated with alpha-pinene co-treated with Ozone] results in increased expression of HSPE1-MOB4 mRNA (PMID 32699268)
- [Air Pollutants results in increased abundance of [Acrolein co-treated with methacrylaldehyde co-treated with alpha-pinene co-treated with Ozone]] which results in increased expression of HSPE1-MOB4 mRNA (PMID 32699268)
- [Acrolein co-treated with methacrylaldehyde co-treated with alpha-pinene co-treated with Ozone] results in increased expression of HTRA2 mRNA (PMID 32699268)
- [Air Pollutants results in increased abundance of [Acrolein co-treated with methacrylaldehyde co-treated with alpha-pinene co-treated with Ozone]] which results in increased expression of HTRA2 mRNA (PMID 32699268)
- [Acrolein co-treated with methacrylaldehyde co-treated with alpha-pinene co-treated with Ozone] results in decreased expression of HUWE1 mRNA (PMID 32699268)
- [Air Pollutants results in increased abundance of [Acrolein co-treated with methacrylaldehyde co-treated with alpha-pinene co-treated with Ozone]] which results in decreased expression of HUWE1 mRNA (PMID 32699268)
- [Acrolein co-treated with methacrylaldehyde co-treated with alpha-pinene co-treated with Ozone] results in increased oxidation of HYOU1 mRNA (PMID 32699268)
- [Air Pollutants results in increased abundance of [Acrolein co-treated with methacrylaldehyde co-treated with alpha-pinene co-treated with Ozone]] which results in increased oxidation of HYOU1 mRNA (PMID 32699268)
- [Acrolein co-treated with methacrylaldehyde co-treated with alpha-pinene co-treated with Ozone] results in increased expression of IAH1 mRNA (PMID 32699268)
- [Air Pollutants results in increased abundance of [Acrolein co-treated with methacrylaldehyde co-treated with alpha-pinene co-treated with Ozone]] which results in increased expression of IAH1 mRNA (PMID 32699268)
- [Acrolein co-treated with methacrylaldehyde co-treated with alpha-pinene co-treated with Ozone] results in increased oxidation of IER2 mRNA (PMID 32699268)
- [Air Pollutants results in increased abundance of [Acrolein co-treated with methacrylaldehyde co-treated with alpha-pinene co-treated with Ozone]] which results in increased oxidation of IER2 mRNA (PMID 32699268)
- [Acrolein co-treated with methacrylaldehyde co-treated with alpha-pinene co-treated with Ozone] results in decreased expression of IER3 mRNA (PMID 32699268)
- [Air Pollutants results in increased abundance of [Acrolein co-treated with methacrylaldehyde co-treated with alpha-pinene co-treated with Ozone]] which results in decreased expression of IER3 mRNA (PMID 32699268)
- [Acrolein co-treated with methacrylaldehyde co-treated with alpha-pinene co-treated with Ozone] results in decreased expression of IFIH1 mRNA (PMID 32699268)
- [Air Pollutants results in increased abundance of [Acrolein co-treated with methacrylaldehyde co-treated with alpha-pinene co-treated with Ozone]] which results in decreased expression of IFIH1 mRNA (PMID 32699268)
- [Acrolein co-treated with methacrylaldehyde co-treated with alpha-pinene co-treated with Ozone] results in increased oxidation of IFITM2 mRNA (PMID 32699268)
- [Air Pollutants results in increased abundance of [Acrolein co-treated with methacrylaldehyde co-treated with alpha-pinene co-treated with Ozone]] which results in increased oxidation of IFITM2 mRNA (PMID 32699268)
- [Acrolein co-treated with methacrylaldehyde co-treated with alpha-pinene co-treated with Ozone] results in increased oxidation of IFNGR1 mRNA (PMID 32699268)
- [Air Pollutants results in increased abundance of [Acrolein co-treated with methacrylaldehyde co-treated with alpha-pinene co-treated with Ozone]] which results in increased oxidation of IFNGR1 mRNA (PMID 32699268)
- [Acrolein co-treated with methacrylaldehyde co-treated with alpha-pinene co-treated with Ozone] results in increased oxidation of IFNGR2 mRNA (PMID 32699268)
- [Air Pollutants results in increased abundance of [Acrolein co-treated with methacrylaldehyde co-treated with alpha-pinene co-treated with Ozone]] which results in increased oxidation of IFNGR2 mRNA (PMID 32699268)
- [Acrolein co-treated with methacrylaldehyde co-treated with alpha-pinene co-treated with Ozone] results in decreased expression of IFRD1 mRNA (PMID 32699268)
- [Air Pollutants results in increased abundance of [Acrolein co-treated with methacrylaldehyde co-treated with alpha-pinene co-treated with Ozone]] which results in decreased expression of IFRD1 mRNA (PMID 32699268)
- [Acrolein co-treated with methacrylaldehyde co-treated with alpha-pinene co-treated with Ozone] results in increased oxidation of IFRD2 mRNA (PMID 32699268)
- [Air Pollutants results in increased abundance of [Acrolein co-treated with methacrylaldehyde co-treated with alpha-pinene co-treated with Ozone]] which results in increased oxidation of IFRD2 mRNA (PMID 32699268)
- [Acrolein co-treated with methacrylaldehyde co-treated with alpha-pinene co-treated with Ozone] results in increased oxidation of IFT122 mRNA (PMID 32699268)
- [Air Pollutants results in increased abundance of [Acrolein co-treated with methacrylaldehyde co-treated with alpha-pinene co-treated with Ozone]] which results in increased oxidation of IFT122 mRNA (PMID 32699268)
- [Acrolein co-treated with methacrylaldehyde co-treated with alpha-pinene co-treated with Ozone] results in increased expression of IFT80 mRNA (PMID 32699268)
- [Air Pollutants results in increased abundance of [Acrolein co-treated with methacrylaldehyde co-treated with alpha-pinene co-treated with Ozone]] which results in increased expression of IFT80 mRNA (PMID 32699268)
- [Acrolein co-treated with methacrylaldehyde co-treated with alpha-pinene co-treated with Ozone] results in decreased expression of IGSF9 mRNA (PMID 32699268)
- [Air Pollutants results in increased abundance of [Acrolein co-treated with methacrylaldehyde co-treated with alpha-pinene co-treated with Ozone]] which results in decreased expression of IGSF9 mRNA (PMID 32699268)
- [Acrolein co-treated with methacrylaldehyde co-treated with alpha-pinene co-treated with Ozone] results in decreased expression of and results in increased oxidation of IKBKB mRNA (PMID 32699268)
- [Air Pollutants results in increased abundance of [Acrolein co-treated with methacrylaldehyde co-treated with alpha-pinene co-treated with Ozone]] which results in decreased expression of and results in increased oxidation of IKBKB mRNA (PMID 32699268)
- [Acrolein co-treated with methacrylaldehyde co-treated with alpha-pinene co-treated with Ozone] results in increased oxidation of IKBKG mRNA (PMID 32699268)
- [Air Pollutants results in increased abundance of [Acrolein co-treated with methacrylaldehyde co-treated with alpha-pinene co-treated with Ozone]] which results in increased oxidation of IKBKG mRNA (PMID 32699268)
- [Acrolein co-treated with methacrylaldehyde co-treated with alpha-pinene co-treated with Ozone] results in decreased expression of IL17RC mRNA (PMID 32699268)
- [Air Pollutants results in increased abundance of [Acrolein co-treated with methacrylaldehyde co-treated with alpha-pinene co-treated with Ozone]] which results in decreased expression of IL17RC mRNA (PMID 32699268)
- [Acrolein co-treated with methacrylaldehyde co-treated with alpha-pinene co-treated with Ozone] results in increased oxidation of IL20RB mRNA (PMID 32699268)
- [Air Pollutants results in increased abundance of [Acrolein co-treated with methacrylaldehyde co-treated with alpha-pinene co-treated with Ozone]] which results in increased oxidation of IL20RB mRNA (PMID 32699268)
- [Acrolein co-treated with methacrylaldehyde co-treated with alpha-pinene co-treated with Ozone] results in increased oxidation of ING5 mRNA (PMID 32699268)
- [Air Pollutants results in increased abundance of [Acrolein co-treated with methacrylaldehyde co-treated with alpha-pinene co-treated with Ozone]] which results in increased oxidation of ING5 mRNA (PMID 32699268)
- [Acrolein co-treated with methacrylaldehyde co-treated with alpha-pinene co-treated with Ozone] results in decreased expression of INHBA mRNA (PMID 32699268)
- [Air Pollutants results in increased abundance of [Acrolein co-treated with methacrylaldehyde co-treated with alpha-pinene co-treated with Ozone]] which results in decreased expression of INHBA mRNA (PMID 32699268)
- [Acrolein co-treated with methacrylaldehyde co-treated with alpha-pinene co-treated with Ozone] results in increased expression of INPP1 mRNA (PMID 32699268)
- [Air Pollutants results in increased abundance of [Acrolein co-treated with methacrylaldehyde co-treated with alpha-pinene co-treated with Ozone]] which results in increased expression of INPP1 mRNA (PMID 32699268)
- [Acrolein co-treated with methacrylaldehyde co-treated with alpha-pinene co-treated with Ozone] results in increased oxidation of INPP5B mRNA (PMID 32699268)
- [Air Pollutants results in increased abundance of [Acrolein co-treated with methacrylaldehyde co-treated with alpha-pinene co-treated with Ozone]] which results in increased oxidation of INPP5B mRNA (PMID 32699268)
- [Acrolein co-treated with methacrylaldehyde co-treated with alpha-pinene co-treated with Ozone] results in increased oxidation of INTS10 mRNA (PMID 32699268)
- [Air Pollutants results in increased abundance of [Acrolein co-treated with methacrylaldehyde co-treated with alpha-pinene co-treated with Ozone]] which results in increased oxidation of INTS10 mRNA (PMID 32699268)
- [Acrolein co-treated with methacrylaldehyde co-treated with alpha-pinene co-treated with Ozone] results in increased oxidation of INTS11 mRNA (PMID 32699268)
- [Air Pollutants results in increased abundance of [Acrolein co-treated with methacrylaldehyde co-treated with alpha-pinene co-treated with Ozone]] which results in increased oxidation of INTS11 mRNA (PMID 32699268)
- [Acrolein co-treated with methacrylaldehyde co-treated with alpha-pinene co-treated with Ozone] results in increased oxidation of INTS13 mRNA (PMID 32699268)
- [Air Pollutants results in increased abundance of [Acrolein co-treated with methacrylaldehyde co-treated with alpha-pinene co-treated with Ozone]] which results in increased oxidation of INTS13 mRNA (PMID 32699268)
- [Acrolein co-treated with methacrylaldehyde co-treated with alpha-pinene co-treated with Ozone] results in increased expression of and results in increased oxidation of INTS14 mRNA (PMID 32699268)
- [Air Pollutants results in increased abundance of [Acrolein co-treated with methacrylaldehyde co-treated with alpha-pinene co-treated with Ozone]] which results in increased expression of and results in increased oxidation of INTS14 mRNA (PMID 32699268)
- [Acrolein co-treated with methacrylaldehyde co-treated with alpha-pinene co-treated with Ozone] results in increased oxidation of INTS4 mRNA (PMID 32699268)
- [Air Pollutants results in increased abundance of [Acrolein co-treated with methacrylaldehyde co-treated with alpha-pinene co-treated with Ozone]] which results in increased oxidation of INTS4 mRNA (PMID 32699268)
- [Acrolein co-treated with methacrylaldehyde co-treated with alpha-pinene co-treated with Ozone] results in decreased expression of INTS6 mRNA (PMID 32699268)
- [Air Pollutants results in increased abundance of [Acrolein co-treated with methacrylaldehyde co-treated with alpha-pinene co-treated with Ozone]] which results in decreased expression of INTS6 mRNA (PMID 32699268)
- [Acrolein co-treated with methacrylaldehyde co-treated with alpha-pinene co-treated with Ozone] affects the expression of INTS8 mRNA (PMID 32699268)
- [Air Pollutants results in increased abundance of [Acrolein co-treated with methacrylaldehyde co-treated with alpha-pinene co-treated with Ozone]] which affects the expression of INTS8 mRNA (PMID 32699268)
- [Acrolein co-treated with methacrylaldehyde co-treated with alpha-pinene co-treated with Ozone] results in increased expression of IP6K1 mRNA (PMID 32699268)
- [Air Pollutants results in increased abundance of [Acrolein co-treated with methacrylaldehyde co-treated with alpha-pinene co-treated with Ozone]] which results in increased expression of IP6K1 mRNA (PMID 32699268)
- [Acrolein co-treated with methacrylaldehyde co-treated with alpha-pinene co-treated with Ozone] results in decreased expression of and results in increased oxidation of IPO5 mRNA (PMID 32699268)
- [Air Pollutants results in increased abundance of [Acrolein co-treated with methacrylaldehyde co-treated with alpha-pinene co-treated with Ozone]] which results in decreased expression of and results in increased oxidation of IPO5 mRNA (PMID 32699268)
- [Acrolein co-treated with methacrylaldehyde co-treated with alpha-pinene co-treated with Ozone] results in increased oxidation of IPO8 mRNA (PMID 32699268)
- [Air Pollutants results in increased abundance of [Acrolein co-treated with methacrylaldehyde co-treated with alpha-pinene co-treated with Ozone]] which results in increased oxidation of IPO8 mRNA (PMID 32699268)
- [Acrolein co-treated with methacrylaldehyde co-treated with alpha-pinene co-treated with Ozone] results in increased expression of IQSEC1 mRNA (PMID 32699268)
- [Air Pollutants results in increased abundance of [Acrolein co-treated with methacrylaldehyde co-treated with alpha-pinene co-treated with Ozone]] which results in increased expression of IQSEC1 mRNA (PMID 32699268)
- [Acrolein co-treated with methacrylaldehyde co-treated with alpha-pinene co-treated with Ozone] results in increased expression of IRAK4 mRNA (PMID 32699268)
- [Air Pollutants results in increased abundance of [Acrolein co-treated with methacrylaldehyde co-treated with alpha-pinene co-treated with Ozone]] which results in increased expression of IRAK4 mRNA (PMID 32699268)
- [Acrolein co-treated with methacrylaldehyde co-treated with alpha-pinene co-treated with Ozone] results in increased oxidation of IREB2 mRNA (PMID 32699268)
- [Air Pollutants results in increased abundance of [Acrolein co-treated with methacrylaldehyde co-treated with alpha-pinene co-treated with Ozone]] which results in increased oxidation of IREB2 mRNA (PMID 32699268)
- [Acrolein co-treated with methacrylaldehyde co-treated with alpha-pinene co-treated with Ozone] results in increased expression of IRF3 mRNA (PMID 32699268)
- [Air Pollutants results in increased abundance of [Acrolein co-treated with methacrylaldehyde co-treated with alpha-pinene co-treated with Ozone]] which results in increased expression of IRF3 mRNA (PMID 32699268)
- [Acrolein co-treated with methacrylaldehyde co-treated with alpha-pinene co-treated with Ozone] results in decreased expression of IRGQ mRNA (PMID 32699268)
- [Air Pollutants results in increased abundance of [Acrolein co-treated with methacrylaldehyde co-treated with alpha-pinene co-treated with Ozone]] which results in decreased expression of IRGQ mRNA (PMID 32699268)
- [Acrolein co-treated with methacrylaldehyde co-treated with alpha-pinene co-treated with Ozone] results in increased oxidation of IRX4 mRNA (PMID 32699268)
- [Air Pollutants results in increased abundance of [Acrolein co-treated with methacrylaldehyde co-treated with alpha-pinene co-treated with Ozone]] which results in increased oxidation of IRX4 mRNA (PMID 32699268)
- [Acrolein co-treated with methacrylaldehyde co-treated with alpha-pinene co-treated with Ozone] results in increased expression of and results in increased oxidation of IST1 mRNA (PMID 32699268)
- [Air Pollutants results in increased abundance of [Acrolein co-treated with methacrylaldehyde co-treated with alpha-pinene co-treated with Ozone]] which results in increased expression of and results in increased oxidation of IST1 mRNA (PMID 32699268)
- [Acrolein co-treated with methacrylaldehyde co-treated with alpha-pinene co-treated with Ozone] results in increased expression of ITGA10 mRNA (PMID 32699268)
- [Air Pollutants results in increased abundance of [Acrolein co-treated with methacrylaldehyde co-treated with alpha-pinene co-treated with Ozone]] which results in increased expression of ITGA10 mRNA (PMID 32699268)
- [Acrolein co-treated with methacrylaldehyde co-treated with alpha-pinene co-treated with Ozone] results in decreased expression of ITGA3 mRNA (PMID 32699268)
- [Air Pollutants results in increased abundance of [Acrolein co-treated with methacrylaldehyde co-treated with alpha-pinene co-treated with Ozone]] which results in decreased expression of ITGA3 mRNA (PMID 32699268)
